DCTN1-DYNC1I1-NUDC-PLK1 complex
Homo sapiens, CORUM

PLK1 phosphorylation of NUDC may influence cytokinesis.

Synonyms: p150 dynactin-CDIC (74 kDa)-NUDC-PLK1 complex
Functions: cytokinesis
Cell line: HeLa cells
Purification: coimmunoprecipitation
Reference: PMID 12852857

Subunits (4):
- DCTN1 (dynactin subunit 1): Dynactin subunit 1
- DYNC1I1 (dynein cytoplasmic 1 intermediate chain 1): Cytoplasmic dynein 1 intermediate chain 1
- NUDC (nuclear distribution C, dynein complex regulator): Nuclear migration protein nudC
- PLK1 (polo like kinase 1): Serine/threonine-protein kinase PLK1
